Pathway: acetyl-CoA biosynthesis
Organism: Anser anser anser (Western greylag goose)

Class: Metabolic intermediate biosynthesis

Sub-pathway: acetyl-CoA from malonyl-CoA
Step 1 of 1: Malonyl-CoA decarboxylase, mitochondrial, gene MLYCD, UniProt P12617, EC 4.1.1.9
  malonyl-CoA + H(+) => acetyl-CoA + CO2 [RHEA:18781]
  Location: Mitochondrion. Cytoplasm. Peroxisome
  Function: Catalyzes the conversion of malonyl-CoA to acetyl-CoA. In the fatty acid biosynthesis MCD selectively removes malonyl-CoA and thus assures that methyl-malonyl-CoA is the only chain elongating substrate for fatty acid synthase and that fatty acids with multiple methyl side chains are produced.
